Text mining of the figure suggests these Homo sapiens genes: PLCG1, BTK, PRKCA, GAB2, LYN, AKT3, FYN, MAP2K7, CSF2, SYK, LCP2, MAPK14, LAT, MAPK1, VAV3, RAF1, HRAS, TNF, IKBKG, NFKB1, CHUK, IL18, IKBKB, NFKBIA, TAB1, TAB2, IL6, TLR9, MAP3K7, TLR7, IL12A, MAP2K1, MAP3K8, MYD88, CXCL8, MAP2K3, TRAF6, IRAK1, CCL5, FOS, IRF5, MAPK8, CCL3L3, CCL4L1, MAF, IL4, IL4R, NFATC1, IL5, GATA3, IL13, STAT6, IL10, IL2RG, IFNG

Caption: The result of RNA-seq mainly involves the signaling pathway. (A) signaling pathways of ERK; (B) signaling pathways of TLR9; (C) signaling pathways of JAK-STAT6.
Paper: Ma Huang Tang ameliorates bronchial asthma symptoms through the TLR9 pathway. Jiayuan Jiao, et al. Pharm Biol. 2018;56(1):580-593. PMC6237163, F6
Pathway figure: Result of RNA-seq mainly involves the signaling pathway
